Pathway figure: TCF7L2 in Type 2 Diabetes
Paper: The Role of TCF7L2 in Type 2 Diabetes. Laura del Bosque-Plata, et al. Diabetes. 2021 Jun;70(6):1220-1228. PMC8275893, F2
Text mining of the figure suggests these Homo sapiens genes: RYK, GSK3B, LRP6, LRP5, CD44, APC
Text mining of the figure suggests these Mus musculus genes: Ryk, Gsk3b, Lrp6, Lrp5, Myc, Cd44, Apc

Caption: Canonical Wnt signaling pathway. A: Activated Wnt pathway. β-c, β-catenin; CK1α, casein kinase Iα; Fzd, Frizzled receptor; GSK3β, glycogen synthase kinase 3β; Lef-1, lymphoid enhancer factor-1; LRP5/LRP6, low-density lipoprotein–related receptors 5 and 6; β-TrCP, β-transducin repeat–containing protein; TCF, T-cell factor (TCF7, TCF7L1, TCF7L2). B: Inactivated Wnt pathway. Modified from Ding et al. ().
